FGF signaling pathway
The Multiple Roles of FGF Signaling in the Developing Spinal Cord. Ruth Diez del Corral, et al. Front Cell Dev Biol. 2017;5:58. PMC5454045, Figure 2

FGF signaling pathway. The FGFRs consist of three extracellular immunoglobulin-type domains (D1–D3; blue balls in the receptor), a single-span trans-membrane domain and an intracellular split domain. FGFs interact with the D2 and D3 domains, and promote upon binding receptor dimerization and tyrosine kinase autophosphorylation of the FGFRs that results in the recruitment and assembly of signaling complexes. The main three downstream FGF/FGFR signaling complexes operating in the context of neural development are represented (the red balloons indicate the main components of the pathway): the Ras/MEK/MAPK/ERK; the PI3K/AKT and the PLCγ pathways. The blue balloons indicate the repressor regulators of the pathways.

Candidate Homo sapiens genes, from OCR of the figure and alias matching: GAB1, DUSP6, DUSP1, ETV4, FOS, ETV1, JUN, ETV5
